A mathematical model (Ostreococcus tauri)

Compartments: compartment (size 1) GO:0005623

Species
- acc: initial 0.272067
- toc1_mrna: initial 0.0385665; CHEBI:33699
- toc1_1: initial 0.206521; UniProt Q9LKL2 APRR1
- toc1_2: initial 0.312712; UniProt Q9LKL2 APRR1
- cca1_mrna: initial 0.104556; CHEBI:33699
- cca1_c: initial 0.0513154; UniProt P92973 CCA1
- cca1_n: initial 3.07284; UniProt P92973 CCA1
- toc1luc_mrna: initial 0; CHEBI:33699
- toc1luc_1: initial 0; UniProt Q9LKL2 APRR1
- toc1luc_2: initial 0; UniProt Q9LKL2 APRR1
- cca1luc_mrna: initial 0; CHEBI:33699
- cca1luc: initial 0; UniProt P92973 CCA1
- luc_mrna: initial 0; CHEBI:33699
- luc: initial 0; CHEBI:25078

Reactions
1. Light accumulator increase (production): (nothing) => acc
   rate = compartment * function_1(acc_rate, time)
   GO:0009058
2. Light accumulator decrease (degradation): acc => (nothing)
   rate = compartment * function_2(acc_rate, acc)
   GO:0009056
3. TOC1 transcription (transcription): (nothing) => toc1_mrna
   modifiers: acc (raises the rate), cca1_n (lowers the rate)
   rate = compartment * function_3(R_toc1_acc, acc, R_toc1_cca1, H_toc1_cca1, cca1_n, time, L_toc1, parameter_4, effcopies_cca1_LHY7)
   GO:0006351
4. TOC1 degradation (degradation): toc1_2 => (nothing)
   rate = compartment * function_4(time, D_toc1_2_l, D_toc1_2_d, toc1_2)
   GO:0009056
5. TOC1 translation (translation): (nothing) => toc1_1
   modifier: toc1_mrna (raises the rate)
   rate = compartment * Translation(time, T_toc1, toc1_mrna)
   GO:0006412
6. TOC1 conversion (conversion): toc1_1 => toc1_2
   rate = compartment * function_5(time, Di_toc1_12_l, Di_toc1_12_d, toc1_1)
7. TOC1 mRNA degradation (degradation): toc1_mrna => (nothing)
   rate = compartment * D_mrna_toc1 * toc1_mrna
   GO:0009056
8. CCA1 transcription (transcription): (nothing) => cca1_mrna
   modifier: toc1_2
   rate = compartment * function_6(time, toc1_2, R_cca1_toc1_2_l, R_cca1_toc1_2_d, H_cca1_toc1, parameter_2, effcopies_toc1_TOC8)
   GO:0006351
9. CCA1 mRNA degradation (degradation): cca1_mrna => (nothing)
   rate = compartment * D_mrna_cca1 * cca1_mrna
   GO:0009056
10. CCA1 translation (translation): (nothing) => cca1_c
   modifier: cca1_mrna (raises the rate)
   rate = compartment * Translation(time, T_cca1, cca1_mrna)
   GO:0006412
11. CCA1 nuclear transport (transport): cca1_c => cca1_n
   rate = compartment * Di_cca1_cn * cca1_c
   GO:0051169
12. CCA1 degradation, cytosol (degradation): cca1_c => (nothing)
   rate = compartment * function_4(time, D_cca1_l, D_cca1_d, cca1_c)
   GO:0009056
13. CCA1 degradation, nucleus (degradation): cca1_n => (nothing)
   rate = compartment * function_4(time, D_cca1_l, D_cca1_d, cca1_n)
   GO:0009056
14. LUC transcription, pTOC1 (transcription): (nothing) => luc_mrna
   modifiers: acc, cca1_n
   rate = compartment * function_7(time, R_toc1_acc, acc, R_toc1_cca1, cca1_n, H_toc1_cca1, parameter_3, L_toc1)
   GO:0006351
15. LUC mRNA degradation (degradation): luc_mrna => (nothing)
   rate = compartment * D_mrna_luc * luc_mrna
   GO:0009056
16. LUC translation (translation): (nothing) => luc
   modifier: luc_mrna (raises the rate)
   rate = compartment * Translation(time, parameter_1, luc_mrna)
   GO:0006412
17. LUC decay (degradation): luc => (nothing)
   rate = compartment * D_luc * luc
   GO:0030163
18. TOC1-LUC transcription (transcription): (nothing) => toc1luc_mrna
   modifiers: acc, cca1_n
   rate = compartment * function_8(time, R_toc1_acc, acc, R_toc1_cca1, cca1_n, H_toc1_cca1, parameter_2, L_toc1)
   GO:0006351
19. TOC1-LUC mRNA degradation (degradation): toc1luc_mrna => (nothing)
   rate = compartment * D_mrna_toc1 * toc1luc_mrna
   GO:0009056
20. TOC1-LUC translation (translation): (nothing) => toc1luc_1
   modifier: toc1luc_mrna (raises the rate)
   rate = compartment * Translation(time, T_toc1, toc1luc_mrna)
   GO:0006412
21. TOC1-LUC conversion (conversion): toc1luc_1 => toc1luc_2
   rate = compartment * function_5(time, Di_toc1_12_l, Di_toc1_12_d, toc1luc_1)
22. TOC1-LUC degradation (degradation): toc1luc_2 => (nothing)
   rate = compartment * function_4(time, D_toc1_2_l, D_toc1_2_d, toc1luc_2)
   GO:0009056
23. TOC1-LUC(1) deactivation (biochemical reaction): toc1luc_1 => (nothing)
   rate = compartment * D_luc * toc1luc_1
   GO:0030163
24. TOC1-LUC(2) deactivation (biochemical reaction): toc1luc_2 => (nothing)
   rate = compartment * D_luc * toc1luc_2
   GO:0030163
25. LUC transcription, pCCA1 (transcription): (nothing) => luc_mrna
   modifier: toc1_2
   rate = compartment * function_9(time, toc1_2, R_cca1_toc1_2_l, R_cca1_toc1_2_d, H_cca1_toc1, parameter_5)
   GO:0006351
26. CCA1-LUC transcription (transcription): (nothing) => cca1luc_mrna
   modifier: toc1_2
   rate = compartment * function_10(time, toc1_2, R_cca1_toc1_2_l, R_cca1_toc1_2_d, H_cca1_toc1, parameter_4)
   GO:0006351
27. CCA1-LUC mRNA degradation (degradation): cca1luc_mrna => (nothing)
   rate = compartment * D_mrna_cca1 * cca1luc_mrna
   GO:0009056
28. CCA1-LUC translation (translation): (nothing) => cca1luc
   modifier: cca1luc_mrna (raises the rate)
   rate = compartment * Translation(time, T_cca1, cca1luc_mrna)
   GO:0006412
29. CCA1-LUC degradation (degradation): cca1luc => (nothing)
   rate = compartment * function_4(time, D_cca1_l, D_cca1_d, cca1luc)
   GO:0009056
30. CCA1-LUC deactivation (biochemical reaction): cca1luc => (nothing)
   rate = compartment * D_luc * cca1luc
   GO:0030163

Rules and equations
- toc1luc = toc1luc_1 + toc1luc_2

Functions
- LD1212(tod) = ceiling(sin(pi * tod / 12) / 2)
- function_2(acc_rate, acc) = acc_rate * acc
- light(tod) = LD1212(tod)
- transcription(t) = 1 + 0 * t
- ox_toc1(t) = 0 * t
- copies_toc1(t) = 1 + 0 * t
- copies_cca1(t) = 1 + 0 * t
- ox_cca1(t) = 0 * t
- translation(t) = 1 + 0 * t
- proteasome(t) = 1 + 0 * t
- Translation(t, T, mrna) = translation(t) * T * mrna
- function_4(t, D_l, D_d, level) = proteasome(t) * (light(t) * D_l + (1 - light(t)) * D_d) * level
- function_5(t, Di_l, Di_d, level) = (light(t) * Di_l + (1 - light(t)) * Di_d) * level
- function_7(t, R_toc1_acc, acc, R_toc1_cca1, cca1_n, H_toc1_cca1, rep_pTOC1, L_toc1) = rep_pTOC1 * transcription(t) * (L_toc1 + R_toc1_acc * acc) / (1 + L_toc1 + R_toc1_acc * acc + (R_toc1_cca1 * cca1_n)^H_toc1_cca1)
- function_8(t, R_toc1_acc, acc, R_toc1_cca1, cca1_n, H_toc1_cca1, rep_TOC1, L_toc1) = rep_TOC1 * transcription(t) * copies_toc1(t) * (L_toc1 + R_toc1_acc * acc) / (1 + L_toc1 + R_toc1_acc * acc + (R_toc1_cca1 * cca1_n)^H_toc1_cca1)
- function_9(t, toc1_2, R_cca1_toc1_2_l, R_cca1_toc1_2_d, H_cca1_toc1, rep_pCCA1) = rep_pCCA1 * transcription(t) * (toc1_2 * (light(t) * R_cca1_toc1_2_l + (1 - light(t)) * R_cca1_toc1_2_d))^H_cca1_toc1 / ((toc1_2 * (light(t) * R_cca1_toc1_2_l + (1 - light(t)) * R_cca1_toc1_2_d))^H_cca1_toc1 + 1)
- function_10(t, toc1_2, R_cca1_toc1_2_l, R_cca1_toc1_2_d, H_cca1_toc1, rep_CCA1) = rep_CCA1 * transcription(t) * copies_cca1(t) * (toc1_2 * (light(t) * R_cca1_toc1_2_l + (1 - light(t)) * R_cca1_toc1_2_d))^H_cca1_toc1 / ((toc1_2 * (light(t) * R_cca1_toc1_2_l + (1 - light(t)) * R_cca1_toc1_2_d))^H_cca1_toc1 + 1)
- tf_output(reporter, effcopies, tf) = (1 + reporter * (effcopies - 1)) * tf
- function_1(acc_rate, t) = acc_rate * light(t)
- function_3(R_toc1_acc, acc, R_toc1_cca1, H_toc1_cca1, cca1_n, t, L_toc1, rep_CCA1, effcopies_cca1_LHY7) = transcription(t) * (ox_toc1(t) + copies_toc1(t) * (L_toc1 + R_toc1_acc * acc) / (1 + L_toc1 + R_toc1_acc * acc + (R_toc1_cca1 * tf_output(rep_CCA1, effcopies_cca1_LHY7, cca1_n))^H_toc1_cca1))
- function_6(t, toc1_2, R_cca1_toc1_2_l, R_cca1_toc1_2_d, H_cca1_toc1, rep_TOC1, effcopies_toc1_TOC8) = transcription(t) * (ox_cca1(t) + copies_cca1(t) * (tf_output(rep_TOC1, effcopies_toc1_TOC8, toc1_2) * (light(t) * R_cca1_toc1_2_l + (1 - light(t)) * R_cca1_toc1_2_d))^H_cca1_toc1 / ((tf_output(rep_TOC1, effcopies_toc1_TOC8, toc1_2) * (light(t) * R_cca1_toc1_2_l + (1 - light(t)) * R_cca1_toc1_2_d))^H_cca1_toc1 + 1))

Parameters
D_luc = 0.182881; D_mrna_luc = 1; acc_rate = 0.0820132; R_toc1_cca1 = 1.08706; H_toc1_cca1 = 2.07808; L_toc1 = 0.0001; R_toc1_acc = 0.231107; D_mrna_toc1 = 0.29213; T_toc1 = 0.76997; Di_toc1_12_l = 0.136491; Di_toc1_12_d = 0.326619; D_toc1_2_l = 0.461551
D_toc1_2_d = 0.356614; H_cca1_toc1 = 2.50071; R_cca1_toc1_2_l = 3.2752; R_cca1_toc1_2_d = 1.38564; D_mrna_cca1 = 1.33082; T_cca1 = 4.90487; Di_cca1_cn = 10; D_cca1_l = 0.424178; D_cca1_d = 0.26938; effcopies_cca1_LHY7 = 1.13966; effcopies_toc1_TOC8 = 1; parameter_1 (T_luc) = 1
parameter_2 (rep_TOC1) = 0; parameter_3 (rep_pTOC1) = 0; parameter_4 (rep_CCA1) = 0; parameter_5 (rep_pCCA1) = 0

This is Troein2011_ClockCircuit_OstreococcusTauri (BioModels BIOMD0000000350).

Organism: Ostreococcus tauri
Publication: PMID 21219507
Annotated as: KEGG map04710, GO:0042752

This model is from the article:
Multiple light inputs to a simple clock circuit allow complex biological rhythms
Troein C, Corellou F, Dixon LE, van Ooijen G, O'Neill JS, Bouget FY, Millar AJ. Plant J.2011 Apr;66(2):375-85. 21219507,
Abstract:
Circadian clocks are biological timekeepers that allow living cells to time their activity in anticipation of predictable environmental changes. Detailed understanding of the circadian network of higher plants, such as Arabidopsis thaliana, is hampered by the high number of partially redundant genes. However, the picoeukaryotic alga Ostreococcus tauri, which was recently shown to possess a small number of non-redundant clock genes, presents an attractive alternative target for detailed modelling of circadian clocks in the green lineage. Based on extensive time-series data from in vivo reporter gene assays, we developed a model of the Ostreococcus clock as a feedback loop between the genes TOC1 and CCA1. The model reproduces the dynamics of the transcriptional and translational reporters over a range of photoperiods. Surprisingly, the model is also able to predict the transient behaviour of the clock when the light conditions are altered. Despite the apparent simplicity of the clock circuit, it displays considerable complexity in its response to changing light conditions. Systematic screening of the effects of altered day length revealed a complex relationship between phase and photoperiod, which is also captured by the model. The complex light response is shown to stem from circadian gating of light-dependent mechanisms. This study provides insights into the contributions of light inputs to the Ostreococcus clock. The model suggests that a high number of light-dependent reactions are important for flexible timing in a circadian clock with only one feedback loop.
Note: Two-gene model of the Ostreococcus circadian clock
This is a model of the circadian clock of Ostreococcus tauri, with a negative feedback loop between TOC1 and CCA1 (a.k.a. LHY) and multiple light inputs. It was used and described in Troein et al., Plant Journal (2011).
The model incorporates luciferase reporters, and in this SBML model the four different versions of the model for transcriptional and translational reporter lines (pTOC1::LUC, pCCA1::LUC, TOC1-LUC and CCA1-LUC) are all accessible by setting one of the rep_X parameters to 1 and the others to 0. You can also set all four to 0 to only simulate the non-reporter core of the system.
Input to the system should be provided by modifying the "light" function. An implementation of LD 12:12 is provided as an example, but the model was also used with more complicated light regimes that vary between data sets and are not convenient to express directly in SBML.
The functions "ox_cca1" and "ox_toc1" can be altered to add overexpression of CCA1 and TOC1. Setting either to x gives additional, constitutive transcription at x times the maximal (and typically not realizable) transcription rate of the native gene. The overexpression mutant fits in Figure 7 of Troein et al. (2011) used ox_cca1 = 0.115 and oc_toc1 = 0.0584, respectively.
The functions "copies_toc1" and "copies_cca1" are normally 1 but can be lowered to simulate knockdown experiments. The functions "transcription", "translation" and "proteasome" can be modified to simulate the effects of altering the overall rate of transcription, translation and protein degradation.
The parameters were fitted specifically to data from transgenic reporter lines TOC8, pTOC3, LHY7 and pLHY7 (Corellou et al., Plant Cell 2009). Parameters that begin with "effcopies" describe the effective number of copies of CCA1 or TOC1 in the respective translational fusion lines, with anything above 1 due to the fusion proteins.
For the model fitting, the initial values were fitted to the data in the various time courses. The initial values given here correspond to the limit cycle of the system in LD 12:12. The system converges to the limit cycle in just a few days under most light conditions, so these initial values are biologically meaningful.
The species cca1luc_c and cca1luc_n have been merged into cca1luc (which corresponds to the observable luminescence signal), because Copasi refused to run the system otherwise. For TOC1-LUC, the predicted output signal is the sum of toc1luc_1 and toc1luc_2.